DicF regulon
Escherichia coli K-12 MG1655, RegulonDB 14.5

Encoded by: dicF
Also called: DicF
Regulator type: small RNA
Targets: 4 genes (0 activated, 4 repressed, 0 both)
Sequences: binding site in capitals, flanks in lower case

Regulated transcription units and genes:
- ftsZ: ftsZ, cell division protein FtsZ
    repressor, site tacggcctcaGGCGACAGGCACAAATCGGAGAGAAACtatgtttgaa at -15.0 from the first gene; strong evidence (inferred from mutant phenotype; site mutation). PMID 1372677, 27822514
- xylR: xylR, DNA-binding transcriptional dual regulator XylR
    repressor, site catgtttactAAACGTCACcgcatcacat at 13.0 from the first gene; strong evidence (inferred from expression pattern; site mutation). PMID 27822514
- pykA: pykA, pyruvate kinase 2
    repressor, site ctggttgtttCAGTCAACGGAGTATTAcatgtccaga at -10.0 from the first gene; strong evidence (inferred from expression pattern; site mutation). PMID 27822514
- manX: manX, mannose-specific PTS enzyme IIAB component
    repressor, site acacatggttGGGCTGCAGAGCAGTTGcttaaaacgg at 42.0 from the first gene; strong evidence (inferred from expression pattern; site mutation). PMID 29294046
